Reaction: L-valine,[reduced NADPH---hemoprotein reductase]:oxygen oxidoreductase (N-hydroxylating)
KEGG reaction R08663

## Equation
L-Valine + 2 Oxygen + 2 [Reduced NADPH---hemoprotein reductase] <=> (E)-2-Methylpropanal oxime + 2 [Oxidized NADPH---hemoprotein reductase] + CO2 + 3 H2O

## Compounds
  H2O (C00001, H2O)
  Oxygen (C00007, O2)
  CO2 (C00011, CO2)
  L-Valine (C00183, C5H11NO2)
  [Reduced NADPH---hemoprotein reductase] (C03024)
  [Oxidized NADPH---hemoprotein reductase] (C03161)
  (E)-2-Methylpropanal oxime (C03219, C4H9NO)

## Substrate-product pairs
  NADPH / NADP+ (RC00001)
  L-Valine / (E)-2-Methylpropanal oxime (RC02339)

## Pathways
  Glucosinolate biosynthesis (map00966)
  Biosynthesis of secondary metabolites (map01110)
  2-Oxocarboxylic acid metabolism (map01210)

## Enzymes
  valine N-monooxygenase (EC 1.14.14.38)

## Orthologs
  valine N-monooxygenase (CYP79D1_2, K13401)

## Comment
  three-step reaction (see R10031+R10032+R10033)
  The enzyme can also accept L-isoleucine as substrate, with a lower activity.(1.14.14.39)
  3step reaction (similar to R00730+R04460+R07190)

## Cross-references
  RHEA: 28609
